Protein complexes predicted from mass spectrometry experiments, hu.MAP 3.0, confidence level 6 of 6 (1 is the highest)
Organism: Homo sapiens

Complex 11157.1: SCHIP1, MTMR2, FGF13
Complex 11158.1: POLB, XRCC1, MSH3, EMX2, APTX, PNKP, TDP1
Complex 11159.1: SNN, ESCO2, MTDH
Complex 11160.1: CAPN2, CPPED1, SEPSECS
Complex 11161.1: MEIS1, MEIS2, SHOX, PBX1, PBX2, PBX3, MAGEA1, PKNOX1, IRX4, MAB21L1, FAM222A, MAGEB6, PKNOX2, MEIS3, PBX4
Complex 11162.1: PUDP, DEF8, NLRP7
Complex 11163.1: RFX1, FOXN2, RFX2, RFX3, TESK1, RABEPK, CDK20, LTO1, FOXJ1, TBC1D32, YAE1, CFAP20
Complex 11164.1: SUMO3, TDG
Complex 11165.1: SLC5A1, ATP12A
Complex 11166.1: PJA2, DNAJB2, DYNLT1, TRO, ARHGAP36, DYNLT5, Q96JG8
Complex 11167.1: CRB1, C20orf203, CNRIP1, RBM18
Complex 11168.1: MCIDAS, E2F3, RB1, MYBL1, MYBL2, RBL1, E2F1, RBL2, TFDP2, E2F2, E2F5, E2F4, LIN52, LIN9, LIN54, LIN37
Complex 11169.1: TBCA, USP5, FKBP4, VAT1
Complex 11170.1: O43316, PITRM1, CGB2, C8orf58, Q8WTQ1, P2RY11, TEKT3, CFAP68
Complex 11171.1: TPST2, CITED2
Complex 11172.1: IL12A, FSTL1, GPNMB, NDUFAF6
Complex 11173.1: GNAT3, RGS12, RGS14, GNG7, PPY, GNAI2, GNAI3, GNAO1, GNB3, GNAT2, GNA11, SRI, GNAQ, GNG4, GNG10, GNG2, GNG11, GNB1, GNB2, GNAI1, GNGT1, GNG3, GNG5, GNAS, GNA12, LAMTOR4, GNA13, PGS1, OTUD3, ANKRD13B, CPNE8, GNB4, RIC8A, GNG12
Complex 11174.1: MSMB, P0C0L4
Complex 11175.1: APOF, SLC9A5, ECM1, TRIM55
Complex 11176.1: FABP3, NME5, DYDC2
Complex 11177.1: GLRX3, TMEM187, CIAPIN1, Q9H3K6, NDOR1, BOLA1
Complex 11178.1: THAP5, THAP8, PRMT7
Complex 11179.1: CLIC3, CSF3, SLC6A1
Complex 11180.1: TIGIT, RASL11A, TXNRD3, D2HGDH, NLRP7
Complex 11181.1: NUDT1, THAP1
Complex 11182.1: GAPDH, NUDT6, RWDD2B, NRGN, ACY3
Complex 11183.1: MSR1, IKBIP, PHF23
Complex 11184.1: SIMC1, GOLPH3L, C5AR2
Complex 11185.1: INS, B4GALNT4, INSL5
Complex 11186.1: PADI6, EBF3, EBF2
Complex 11187.1: SPAG1, WDR72, RPL22L1
Complex 11188.1: CCN6, WNT2, IGFBP4, NOTCH1, NOTCH2, RBPJ, ZNF783, MAML1, CRISPLD1
Complex 11189.1: LHCGR, PITPNB, PITPNA
Complex 11190.1: DIAPH2, ZNF821, S100A6, TRADD, CTF1, NEDD1, HPS1, CDCA7L
Complex 11191.1: RFX1, FOXN2, RFX2, RFX3, LTO1, FOXJ1, YAE1
Complex 11192.1: MID1, CT45A10, CT45A7, CT45A9, PPP4C, BNC1, TRIM14, PTPA, PPP4R3B, TCHHL1, PPP4R3A, PPP4R4, PPP4R2, PLA2G2E, MID2
Complex 11193.1: HAX1, INTS8, MAP1LC3A
Complex 11194.1: KCNAB3, LIMS1, PXN, ILK, RSU1, LIMS2, PARVG, PARVB, PARVA, TIMM9
Complex 11195.1: LIN7A, CASK, MPDZ, DLG4, APBA1, DLG1, MPP3, MPP2, KIF26B, MPP7, PXDC1, ABLIM2, PALS1, PATJ, ARHGEF26, CRB3, LIN7B, LIN7C, PALS2
Complex 11196.1: CFAP77, SERPINA12, TMPRSS11E
